OptFlux repository model iTO977: Glutamate metabolism
Organism: Saccharomyces cerevisiae S288C
2 reactions and 2 genes.

- NADPH_C21H30N7O17P3 + Oxidized glutathione_C20H32N6O12S2 -> 2 Reduced glutathione_C10H17N3O6S + NADP(+)_C21H28N7O17P3 in the mitochondrion. glutathione oxidoreductase, encoded by GRX5 [YPL059W] and GLR1 [YPL091W].
- Hydrogen peroxide_H2O2 + 2 Reduced glutathione_C10H17N3O6S -> Oxidized glutathione_C20H32N6O12S2 in the mitochondrion. glutathione peroxidase, mitochondria, encoded by GRX5 [YPL059W].